2-deoxy-D-ribose 1-phosphate degradation in Shewanella putrefaciens (strain CN-32 / ATCC BAA-453)

Class: Carbohydrate degradation

Sub-pathway: D-glyceraldehyde 3-phosphate and acetaldehyde from 2-deoxy-alpha-D-ribose 1-phosphate
Step 1 of 2: Phosphopentomutase, gene deoB (Sputcn32_2820), UniProt A4Y9A6, EC 5.4.2.7
  2-deoxy-alpha-D-ribose 1-phosphate = 2-deoxy-D-ribose 5-phosphate [RHEA:27658]
  alpha-D-ribose 1-phosphate = D-ribose 5-phosphate [RHEA:18793]
  Cofactors: Mn(2+)
  Location: Cytoplasm
  Function: Isomerase that catalyzes the conversion of deoxy-ribose 1-phosphate (dRib-1-P) and ribose 1-phosphate (Rib-1-P) to deoxy-ribose 5-phosphate (dRib-5-P) and ribose 5-phosphate (Rib-5-P), respectively.
  Evidence for the pathway: by sequence model
Step 2 of 2: Deoxyribose-phosphate aldolase, gene deoC (Sputcn32_2822), UniProt A4Y9A8, EC 4.1.2.4
  2-deoxy-D-ribose 5-phosphate = D-glyceraldehyde 3-phosphate + acetaldehyde [RHEA:12821]
  Location: Cytoplasm
  Function: Catalyzes a reversible aldol reaction between acetaldehyde and D-glyceraldehyde 3-phosphate to generate 2-deoxy-D-ribose 5-phosphate.
  Evidence for the pathway: by sequence model
